Reaction: ATP + Glutamine + Indolepyruvate <-> Diphosphate + AMP + (Indol-3-yl)pyruvyl-glutamine (SABIO-RK)

Arabidopsis thaliana: Acid--amino-acid ligases (peptide synthases) (EC 6.3.2), GH3.15 (Q8GZ29). Source: Arabidopsis thaliana GH3.15 acyl acid amido synthetase has a highly specific substrate preference for the auxin precursor indole-3-butyric acid (PMID 29462792).
  Indolepyruvate + Glutamine + ATP => Diphosphate + AMP + (Indol-3-yl)pyruvyl-glutamine; cofactor Mg2+; rate law Michaelis-Menten; recombinant; Km(Indolepyruvate) 0.00343 ± 0.00036 M, concentration(unknown compound) 0.05 mg/ml, concentration(Mg2+) 0.003 M, kcat 0.17 ± 0.008333 s^-1, concentration(Indolepyruvate) 0 to 0.01 M, concentration(Glutamine) 0.01 M, kcat/Km(Indolepyruvate) 50 M^-1 s^-1, concentration(ATP) 0.001 M